A KEGG ortholog group

[Functional classification]
- KEGG Orthology (KO) > Brite Hierarchies > Protein families: genetic information processing > Ribosome biogenesis
- Enzymes > 5. Isomerases > 5.6  Isomerases altering macromolecular conformation > 5.6.2  Enzymes altering nucleic acid conformation > 5.6.2.6  RNA 3'-5' helicase
- Ribosome biogenesis > Eukaryotic type > 90S particles > Helicases

This ortholog is ATP-dependent RNA helicase DHR2.
KEGG ortholog K14781
Symbol: DHR2
EC: 5.6.2.6

[Genes in model organisms]
- Saccharomyces cerevisiae (budding yeast): DHR2
- Schizosaccharomyces pombe (fission yeast): prh1

[Cross-references]
- GO: 0034458

[References]
- Colley A et al. Dhr1p, a putative DEAH-box RNA helicase, is associated with the box C+D snoRNP U3. Mol Cell Biol 20:7238-46 (2000) PMID:10982841
